Removal of superoxide radicals

Organism: Oryza sativa
Source: Plant Reactome R-OSA-1119403

The reactive oxygen species (ROS) acts as a signaling molecule and plays an important role in various plant developmental processes, including cell elongation, tissue/organ differentiation, and programmed cell death (Mittler et al., 2011). During normal metabolic activity and in response to abiotic stress conditions, most living cells produce ROS, including the singlet oxygen (1O2), superoxide radical (O2•−), hydrogen peroxide (H2O2), and hydroxyl radical (OH•), which are unstable and extremely reactive and cause damage to various cellular components (DNA/proteins) and subcellular structure (membranes). Therefore, cells have evolved various strategies to neutralize these chemicals into less toxic or neutral derivatives. Under normal circumstances, the cells are capable of handling the ROS; however, under stress conditions, the levels of ROS surpass a cell's capacity for detoxification and lead to programmed cell death. The removal of ROS involves two reactions: In the first step, superoxide dismutase catalyzes the reduction of superoxide radicals into H2O2 and water. SODs are differentiated with regard to their metal cofactor. There are manganese-dependent and copper/zinc-dependent SODs, which differ not only in their metal cofactor but also in their subcellular location. In the second step, Hydrogen peroxide can be converted to water and molecular oxygen by the glutathione peroxidases or catalase. Hydrogen peroxide can also spontaneously form hydroxyl radicals. Due to its extremely short lifetime, the hydroxyl radical cannot be eliminated by an enzymatic reaction and reacts with many types of biomolecules. However, the hydroxyl radical can be neutralized by interaction with antioxidants such as L-ascorbate. Higher plants also contain plant-specific peroxidases (class III peroxidase; Prxs; EC 1.11.17). Prxs function as catalytic enzymes that oxidize phenolic compounds while consuming hydrogen peroxide and/or as generators of reactive oxygen species. Prxs are involved in lignification, cell elongation, stress defense, and seed germination (Shigeto J. and Tsutsumi Y, 2015).
Evidence (PubMed): 27756006, 26542837, 28351990, 21482172, 38177976

Parent pathway: Reactive oxygen species (ROS) homeostasis

Steps, following the curated links (steps without a link are placed after those that make their inputs):

(1) Superoxide dismutase cytosol
H+ + O2.- -> O2 + H2O2
Location: cytosol
Enzyme or catalyst: SOD/SODCC, superoxide dismutase copper chaperone activity
superoxide dismutase catalyzes the reduction of superoxide
Where:
  O2.- = superoxide
  SOD/SODCC = any of copper/zinc superoxide dismutase (SODCC2), copper/zinc superoxide dismutase (SODCC1)
Follows, from another pathway: RBOHs generate superoxide from oxygen in plasma membrane (in Generation of superoxide radicals)
Followed by: step 2

(2) Catalase cytosol
2 H2O2 -> H2O + O2
Location: cytosol
Enzyme or catalyst: catalase cytosol
Where:
  catalase cytosol = any of OsAPx1 - Cytosolic Ascorbate Peroxidase encoding gene 1-8 (LOC_OS03G17690.1), OsAPx4 - Peroxisomal Ascorbate Peroxidase encoding gene 5,8,9 (LOC_OS08G43560.1)

(3) Superoxide dismutase mt
H+ + O2.- -> O2 + H2O2
Location: mitochondrial matrix
Enzyme or catalyst: SOD [mitochondrion]
superoxide dismutase catalyzes the reduction of superoxide
Where:
  SOD = any of superoxide dismutase (SODA)
Follows, from another pathway: RBOHs generate superoxide from oxygen during respiration in the mitochondria (in Generation of superoxide radicals)
Followed by: step 4

(4) Catalase mt
H2O2 -> H2O + O2
Location: mitochondrial matrix

(5) Superoxide dismutase plastid
2 H+ [plastid stroma] + O2.- [plastid stroma] -> H2O2 [plastid stroma] + O2 [plastid]
Enzyme or catalyst: SOD/SODCC [plastid], superoxide dismutase activity (EC 1.15.1.1)
Follows, from another pathway: RBOH generate superoxide from oxygen in plastid (in Generation of superoxide radicals)
Followed by: step 6
Leads on, in another pathway, to: Removal of superoxide radicals

(6) Catalase plastid
H2O2 -> H2O + O2
Location: plastid stroma

(7) peroxidase (oxidase) activity in extracellular matrix
H2O2 + 2 phenolic donor -> 2 phenoxyl radical of a phenolic donor + 2 H2O
Location: extracellular region
Enzyme or catalyst: Class III peroxidase, peroxidase activity (EC 1.11.1.7)
Prxs can function as catalytic enzymes that oxidize phenolic compounds while consuming hydrogen peroxide and/or as generators of reactive oxygen species. Prxs are involved in lignification, cell elongation, stress defense and seed germination.
Where:
  phenoxyl radical of a phenolic donor = phenolic radical donor
  Class III peroxidase = any of OsPRX105, OsPRX12 (Os01g0326000), OsPRX120, OsPRX95 (Os07g0104500)
Evidence (PubMed): 26542837
Follows, from another pathway: peroxidase (ROS generating) activity in extracellular matrix (in Generation of superoxide radicals)

Participating genes (12): APX1, APX4, Os01g0326000, Os06g0115400, Os06g0143000, Os07g0104500, OsPRX105, OsPRX120, SODA, SODCC1, SODCC2, SODCP